SCUBE2
Organism: Homo sapiens
Identifier: Q9NQ36
Protein name: Signal peptide, CUB and EGF-like domain-containing protein 2

Regulation collected from pathway and interaction resources:
SHH (Sonic hedgehog protein) acts on SCUBE2 [CellTalkDB; PMID 19480626]
AR (Androgen receptor) regulates transcription of SCUBE2 [HTRIdb; PMID 20610535]
E2F4 (Transcription factor E2F4) regulates transcription of SCUBE2 [HTRIdb; PMID 17531812]

Intercellular roles and location: ecm, ligand, receptor, secreted